MNXR196966: reaction in the MetaNetX namespace

Reaction: S-adenosyl-L-homocysteine + 6-hydroxy-7,10-diketo-3-O-methyl-pre-bikaverin = S-adenosyl-L-methionine + 6-hydroxy-7,10-diketo-pre-bikaverin
Mass and charge balanced.

The same reaction in each source database:
- ModelSEED rxn41488: S-Adenosyl-L-methionine + 6-hydroxy-7,10-diketo-pre-bikaverin = S-Adenosyl-homocysteine + 6-hydroxy-7,10-diketo-3-O-methyl-pre-bikaverin
